Operon: cymR to recD2 operon
Species: Bacillus subtilis 168
Database: SubtiWiki

Genes in order:
1. cymR (BSU_27520): transcription repressor
2. yrvO (BSU_27510): cysteine desulfurase
3. trmU (BSU_27500): tRNA (5-methylaminomethyl-2-thiouridylate) methyltransferase
4. yrrB (BSU_27490): unknown
5. recD2 (BSU_27480): 5'-3' DNA helicase

Sigma factor: sigA
Negative regulation: stringent response
